Organism: Salmonella typhi

Sub-pathway: phosphatidylglycerol from CDP-diacylglycerol
Step 1 of 2: CDP-diacylglycerol--glycerol-3-phosphate 3-phosphatidyltransferase, gene pgsA (STY2153), UniProt Q8XFD0, EC 2.7.8.5
  a CDP-1,2-diacyl-sn-glycerol + sn-glycerol 3-phosphate = a 1,2-diacyl-sn-glycero-3-phospho-(1'-sn-glycero-3'-phosphate) + CMP + H(+) [RHEA:12593]
  Location: Cell inner membrane; Multi-pass membrane protein
  Function: Catalyzes the conversion of cytidine diphosphate diacylglycerol (CDP-DG) and glycerol 3-phosphate into phosphatidylglycerol. Essential for the synthesis of anionic phospholipids, thereby playing a role in balancing the ratio of zwitterionic and anionic phospholipids, which is thought to be important for normal membrane function.
  Evidence for the pathway: by sequence model

Pathway: phosphatidylglycerol biosynthesis (phospholipid metabolism) in Salmonella typhi.
